# FGFBP2
Organism: Homo sapiens
Identifier: Q9BYJ0
Protein name: Fibroblast growth factor-binding protein 2

Regulation collected from pathway and interaction resources:
FOXP3 (Forkhead box protein P3) regulates transcription of FGFBP2 [HTRIdb; PMID 20554955]

Intercellular roles and location: ecm, extracellular, intracellular, ligand, ligand regulator, secreted